Ywhah: innate immunity interactions
Curated in InnateDB. Organism: Mus musculus.

TNFAIP3 interacts with Ywhah (physical association). two hybrid, PMID 9299557; anti tag coimmunoprecipitation, embryonic kidney cell line, PMID 9299557
TSC1 interacts with Ywhah (physical association). pull down, epithelial cell, cervical cancer cell line, PMID 12176984
TSC2 interacts with Ywhah (physical association). pull down, epithelial cell, cervical cancer cell line, PMID 12176984
Ywhah interacts with Sh3bp4 (physical association). two hybrid, PMID 19122209